2-methylisocitrate lyase (Methylisocitrate lyase, prpB, UniProt P77541)

Organism: Escherichia coli K-12
Cofactors: Magnesium
EC: 4.1.3.30
Copies in the complex: 4

Reactions catalysed:
Methylisocitric acid => Succinic acid + Pyruvic acid

Function:
Involved in catalytic activity. Catalyzes the formation of pyruvate and succinate from 2-methylisocitrate.